A microbial biotransformation rule
Aerobic Likelihood: Very likely
EAWAG-BBD Reaction(s):
- 2-Carboxy-2-hydroxy-8-carboxychromene (OC1(Oc2c(C=C1)cccc2C([O-])=O)C([O-])=O) => 2-Hydroxy-3-carboxybenzalpyruvate (Oc1c(\C=C\C(=O)C([O-])=O)cccc1C([O-])=O); catalysed by 2-carboxy-2-hydroxy-8-carboxychromene isomerase (EC 5.3.99.-); reference: Phale PS, Mahajan MC, Vaidyanathan CS. Arch Microbiol (1995) 163(1): 42-7.
- o-Dihydroxethoxyacetate (OCCOC(O)C([O-])=O) => Ethylene Glycol (OCCO) + Glyoxylate ([O-]C(=O)C=O); catalysed by no enzyme named; reference: Mahendra S, Petzold CJ, Baidoo EE, Keasling JD, Alvarez-Cohen L. Environ Sci Technol (2007) 41(21): 7330-6.
- p-Dihydroxyethoxyacetate (OCC(O)OCC([O-])=O) => Glycolate + Glycoaldehyde (OCC=O); catalysed by no enzyme named; reference: Mahendra S, Petzold CJ, Baidoo EE, Keasling JD, Alvarez-Cohen L. Environ Sci Technol (2007) 41(21): 7330-6.
- 2-Hydroxytetrahydrofuran (OC1CCCO1) => 4-Hydroxybutyraldehyde (OCCCC=O); catalysed by 2-hydroxytetrahydrofuran isomerase (EC 5.3.99.-); reference: Bernhardt D, Diekmann H. Appl Microbiol Biotechnol (1991) 36(1): 120-3.
Enzymes whose known reactions match this rule in silico (enviLink): monocyclic monoterpene ketone monooxygenase (EC 1.14.13.105);  (EC 5.1.2.-);  (EC 5.3.99.-); 2-hydroxychromene-2-carboxylate isomerase (EC 5.99.1.4).

Rule bt0434: Hemiacetal -> Alcohol + Aldehyde.